Organism: Homo sapiens

Regulation collected from pathway and interaction resources:
Signalling regulators without a cited paper, each activates [this complex]: TNFRSF1A [KEGG-MEDICUS]

Intercellular roles and location: intracellular

Target: RIPK1+TRADD+TRAF5
Identifier: complex of O00463_Q13546_Q15628